TRPM4 (Homo sapiens): relations recorded in Comparative Toxicogenomics Database
Gene-to-gene relations here were derived automatically, often by joining two papers through a shared chemical. They need not mean that one gene acts on the other.

TRPM4 has its expression controlled by NOG [PMID 27188386].
TRPM4 is affected by 1-chloro-2,4-dinitrobenzene; 17beta-hydroxy-5alpha-androstan-3-one [PMID 29581250]; 2,3,7,8-tetrachlorodibenzodioxine [PMID 20106945, 21215274]; 4-hydroxy-TEMPO [PMID 31054354]; 5-aza-2'-deoxycytidine [PMID 21095227]; 9-phenanthrol [PMID 25047048, 26791488, 28214884, 31054354, 34335274]; Aflatoxin B2 alpha [PMID 30157460]; Arsenic Trioxide [PMID 31054354]; Ca ++ [PMID 33392831]; Dithiothreitol [PMID 28214884]; L-glutamic acid [PMID 25047048]; Manganese [PMID 17175027]; N-methyl-4-phenylpyridinium [PMID 24810058]; Resveratrol [PMID 23557933]; acetylsalicylic acid [PMID 11906190]; aflatoxin B1 [PMID 30157460]; aldosterone [PMID 28214884]; all-trans-retinoic acid [PMID 33167477]; aristolochic acid A [PMID 33212167]; atrazine [PMID 22378314, 25929836]; benzo[e]pyrene [PMID 30157460]; diazinon [PMID 22964155]; dorsomorphin [PMID 27188386]; doxorubicin [PMID 29803840]; entinostat [PMID 27188386].
TRPM4 is affected by hydrogen peroxide [PMID 28214884]; ionomycin [PMID 25047048, 33392831]; ivermectin [PMID 32959892]; leflunomide [PMID 28988120]; manganese(II) chloride [PMID 17175027]; methapyrilene [PMID 30157460]; methylarsonous acid [PMID 18448484]; niclosamide [PMID 36318118]; phenylmercury acetate [PMID 26272509, 27188386]; progesterone [PMID 21540246]; silicon dioxide [PMID 25895662]; sodium arsenite [PMID 18448484, 34032870]; testosterone [PMID 33359661]; triclosan [PMID 30510588]; tris(2-butoxyethyl) phosphate [PMID 29024780]; urethane [PMID 28818685]; valproic acid [PMID 25979313].